Model depicting role of miR-432 in regulating myogenesis
MicroRNA-432 targeting E2F3 and P55PIK inhibits myogenesis through PI3K/AKT/mTOR signaling pathway. Meilin Ma, et al. RNA Biol. 2017;14(3):347-360. PMC5367255, Figure 8

A model depicting role of miR-432 in regulating myogenesis. In proliferating cells (left), suppression of E2F3 mRNA by miR-432 resulted in transcription factor E2F3 decreasing in nucleus to dampen transcription of cell cycle genes and finally caused arrest in G1-phage. In differentiating cells (right), on the one hand, suppression of E2F3 by miR-432 inhibited transcription of MyoG to restrain myogenic differentiation; on the other hand, miR-432 contributed to phosphorylation of its downstream Akt and mTOR being suffocated to block myogenesis by targeted P55PIK.

Text mining of the figure suggests these Homo sapiens genes: E2F3, MTOR, MYOG
